Organism: Homo sapiens
Source: CollecTRI
Content: signed transcription factor to target gene interactions collected from curated and text-mined resources

Activated targets (66):
- ASF1B (anti-silencing function 1B histone chaperone): TFactS; PMID 17328667
- ATM (ATM serine/threonine kinase): ExTRI, GEREDB, Pavlidis2021; PMID 12527885, 18469863
- AURKA (aurora kinase A): ExTRI, TFactS, TRRUST; PMID 18776222, 22894933
- BIRC5 (baculoviral IAP repeat containing 5): ExTRI, NTNU curated, TFactS; PMID 15271987
- BRCA1 (BRCA1 DNA repair associated): HTRI (sign from the factor's usual mode); PMID 17106239
- CCNA2 (cyclin A2): TRRUST (sign from the factor's usual mode); PMID 16909110
- CCNB1 (cyclin B1): ExTRI, NTNU curated, TRRUST; PMID 15855772, 17098936
- CCND3 (cyclin D3): TFactS; PMID 12611887
- CCNE1 (cyclin E1): ExTRI, NTNU curated; PMID 14627988
- CDC6 (cell division cycle 6): ExTRI, NTNU curated, TFactS, TRRUST; PMID 12411495, 18541154
- CDCA4 (cell division cycle associated 4): GEREDB, TFactS; PMID 16984923
- CDCA7 (cell division cycle associated 7): TFactS; PMID 16580749
- CDK1 (cyclin dependent kinase 1): ExTRI, NTNU curated, TRRUST; PMID 15510213, 16909110
- CDK2 (cyclin dependent kinase 2): ExTRI (sign from the factor's usual mode); PMID 22894933
- CDKN1A (cyclin dependent kinase inhibitor 1A): ExTRI, GEREDB, NTNU curated, TFactS, TRRUST; PMID 10030670, 15855772, 17008321, 17167174, 22894933
- CDKN2A (cyclin dependent kinase inhibitor 2A): DoRothEA-A, ExTRI, HTRI, TFactS; PMID 11883935, 15175242, 18663357, 19340300
- CDT1 (chromatin licensing and DNA replication factor 1): GEREDB, TFactS; PMID 14990995
- CITED2 (Cbp/p300 interacting transactivator with ED-rich tail 2): ExTRI (sign from the factor's usual mode); PMID 22814619
- CUX1 (cut like homeobox 1): TRRUST (sign from the factor's usual mode); PMID 18347061
- DDB2 (damage specific DNA binding protein 2): ExTRI, NTNU curated (sign from the factor's usual mode); PMID 17173070
- DIRAS3 (DIRAS family GTPase 3): ExTRI (sign from the factor's usual mode); PMID 16638845
- DLST (dihydrolipoamide S-succinyltransferase): ExTRI (sign from the factor's usual mode); PMID 21059867
- E2F1 (E2F transcription factor 1): DoRothEA-A, ExTRI, HTRI, TFactS; PMID 12063292, 14576826, 7958836
- FBN2 (fibrillin 2): TFactS; PMID 19142862
- FBXO43 (F-box protein 43): TFactS; PMID 18439978
- FBXO5 (F-box protein 5): TFactS; PMID 18439978
- FGF2 (fibroblast growth factor 2): TFactS; PMID 19564414
- FGFR2 (fibroblast growth factor receptor 2): ExTRI, GEREDB, NTNU curated, TFactS; PMID 12944911
- FOXO1 (forkhead box O1): TFactS; PMID 17482685
- GMNN (geminin DNA replication inhibitor): GEREDB, TFactS; PMID 14990995
- IGF2 (insulin like growth factor 2): ExTRI (sign from the factor's usual mode); PMID 23530192
- IL6 (interleukin 6): ExTRI (sign from the factor's usual mode); PMID 15772702
- IL6R (interleukin 6 receptor): ExTRI (sign from the factor's usual mode); PMID 21837779
- ITGA10 (integrin subunit alpha 10): ExTRI (sign from the factor's usual mode); PMID 24287699
- KHDRBS1 (KH RNA binding domain containing, signal transduction associated 1): ExTRI (sign from the factor's usual mode); PMID 12748276
- MAP3K5 (mitogen-activated protein kinase kinase kinase 5): DoRothEA-A, HTRI, TFactS, TRRUST; PMID 16512785
- MAPK8 (mitogen-activated protein kinase 8): TRRUST (sign from the factor's usual mode); PMID 20800677
- MAT2A (methionine adenosyltransferase 2A): ExTRI, TFactS; PMID 17317269
- MCM10 (minichromosome maintenance 10 replication initiation factor): GEREDB, TFactS; PMID 15195143
- MCM5 (minichromosome maintenance complex component 5): TFactS; PMID 10327050
- MCM6 (minichromosome maintenance complex component 6): TFactS; PMID 10327050
- MCM7 (minichromosome maintenance complex component 7): GEREDB, TFactS; PMID 14990995
- MCM8 (minichromosome maintenance 8 homologous recombination repair factor): GEREDB; PMID 16325355
- MT1G (metallothionein 1G): HTRI (sign from the factor's usual mode); PMID 15735762
- MYCN (MYCN proto-oncogene, bHLH transcription factor): DoRothEA-A, ExTRI, HTRI, TFactS; PMID 12438307
- NEO1 (neogenin 1): ExTRI (sign from the factor's usual mode); PMID 21059867
- NPAT (nuclear protein, coactivator of histone transcription): TFactS; PMID 12665581
- PCSK6 (proprotein convertase subtilisin/kexin type 6): ExTRI, GEREDB, TFactS; PMID 17825503
- PIK3R1 (phosphoinositide-3-kinase regulatory subunit 1): ExTRI (sign from the factor's usual mode); PMID 15772702
- PLK1 (polo like kinase 1): TFactS, TRRUST; PMID 16909110, 18439978
- PLK3 (polo like kinase 3): TFactS; PMID 18439978
- PLK4 (polo like kinase 4): ExTRI, TFactS; PMID 18439978
- POLE3 (DNA polymerase epsilon 3, accessory subunit): TFactS; PMID 16403426
- PPP1R13B (protein phosphatase 1 regulatory subunit 13B): ExTRI, TFactS; PMID 15731768
- RAD18 (RAD18 E3 ubiquitin protein ligase): ExTRI, NTNU curated (sign from the factor's usual mode); PMID 22391204
- RB1 (RB transcriptional corepressor 1): ExTRI (sign from the factor's usual mode); PMID 16449662, 19015245, 24287699, 9711036
- RBL1 (RB transcriptional corepressor like 1): ExTRI, NTNU curated (sign from the factor's usual mode); PMID 10068462
- RBL2 (RB transcriptional corepressor like 2): ExTRI (sign from the factor's usual mode); PMID 9711036
- SLC1A5 (solute carrier family 1 member 5): ExTRI, NTNU curated (sign from the factor's usual mode); PMID 23353822
- SPARC (secreted protein acidic and cysteine rich): ExTRI (sign from the factor's usual mode); PMID 22894933
- TFE3 (transcription factor binding to IGHM enhancer 3): TRRUST (sign from the factor's usual mode); PMID 12748276
- TNF (tumor necrosis factor): ExTRI (sign from the factor's usual mode); PMID 15210709
- TOPBP1 (DNA topoisomerase II binding protein 1): GEREDB, TFactS; PMID 15195143
- TP53BP2 (tumor protein p53 binding protein 2): ExTRI, TFactS; PMID 15592436, 15731768
- TP73 (tumor protein p73): DoRothEA-A, ExTRI, HTRI (sign from the factor's usual mode); PMID 15210709
- VEGFA (vascular endothelial growth factor A): TRRUST (sign from the factor's usual mode); PMID 21372519

Repressed targets (2):
- SERPINE1 (serpin family E member 1): GEREDB; PMID 17230448
- TERT (telomerase reverse transcriptase): ExTRI, TFactS; PMID 12368233

Transcription factor: E2F3 (E2F transcription factor 3)
